S6K1-mediated signalling
Signed pathway graph from Reactome. Organism: Homo sapiens.
Genes (1): RPS6KB1

- ATP activates or gives rise to (+) ADP; RPS6KB1
- Activated mTORC1 activates or gives rise to (+) RPS6KB1
- RPS6KB1 activates or gives rise to (+) ADP; RPS6KB1